Mesyanzhinovviridae Dda-like helicase
KEGG ortholog K26900

Functional classification
KEGG Orthology (KO) > Not Included in Pathway or Brite > Unclassified: genetic information processing > Viral proteins
